Category: splicing speckles
Organism: Homo sapiens
Source: HumanCellMap, localization

Members (184):
AATF, ACIN1, ADAR, AKAP17A, BAZ2B, BCLAF1, BMS1, BOP1, BUD13, C18orf21, C19orf47, CAAP1, CACTIN, CCDC137, CCDC59, CCNK, CDC5L, CDK11A, CDK12, CDK13, CEBPZ, CHERP, CLASRP, CMSS1, COIL, CTNNBL1, CUSTOS, CWC15, CWC22, CWC25, CWF19L2, DCAF13, DDX18, DDX24, DDX27, DDX31, DDX41, DDX42, DDX46, DDX54, DHX16, DHX33, DHX38, DIDO1, DKC1, EBNA1BP2, EIF3J, EPAS1, ERH, ESF1
FAM32A, FIP1L1, FSAF1, FTSJ3, GNL3L, GPATCH8, H1-2, HEATR1, IK, IMP3, ISG20L2, KIN, KRI1, KRR1, LENG8, LLPH, LYAR, MAK16, MFAP1, MMTAG2, MNX1, MPHOSPH10, NCL, NEPRO, NGDN, NIFK, NKAPD1, NKRF, NKTR, NOC2L, NOC3L, NOL10, NOL11, NOL6, NOL7, NOL8, NOLC1, NOM1, NOP14, NOP16, NOP2, NOP53, NOP56, NOP58, NPM1, NPM3, NSRP1, NUDT21, PARN, PAXBP1
PDCD11, PES1, PHF3, PHRF1, PNISR, PRP4K, PRPF4, PUM3, PWP2, RBBP6, RBM17, RBM19, RBM25, RBM26, RBM27, RBM28, RBM34, RBM5, RBMX2, RNPS1, RP9, RPP38, RRP1, RRP12, RRP1B, RRP36, RRP7A, RRP8, RRP9, RRS1, RSL1D1, RSRC2, SAP30BP, SART1, SCAF1, SDAD1, SENP3, SET, SETD2, SF3A3, SF3B2, SFSWAP, SLBP, SLTM, SNW1, SON, SPTY2D1, SRFBP1, SRRM1, SRRM2
SRSF11, SURF6, SYMPK, TBL3, TCERG1, TFIP11, THOC2, THRAP3, TRMT1L, TSR1, TTC14, U2SURP, URB2, USP36, UTP14A, UTP15, UTP18, UTP20, UTP3, VIRMA, WAC, WDR3, WDR43, WDR46, WDR75, YTHDC1, ZC3H13, ZC3H18, ZFC3H1, ZNF106, ZNF346, ZNF451, ZNF638, ZRANB2